OptFlux repository model iFap484: Reactions with no subsystem
Organism: Faecalibacterium prausnitzii
1 reaction and 1 gene.

reaction | equation | compartment | EC | gene rule | PMID
NAt3_2pp: sodium proton antiporter (H:NA is 2) (periplasm) | 2 H+ [extraorganism] + Sodium_Na [cytosol] → 2 H+ [cytosol] + Sodium_Na [extraorganism] | several | - | FAEPRAA2165_00127 | -